[(S)-1-aminoethyl]phosphonate (cpd31439) in ModelSEED biochemistry

formula C2H7NO3P, charge -1, mass 124.056; SMILES C[C@@H]([NH3+])P(=O)([O-])[O-]; InChIKey UIQSKEDQPSEGAU-REOHCLBHSA-M

Synonyms: (S)-1-aminoethylphosphonate; [(1S)-1-azaniumylethyl]phosphonate

MetaCyc CPD0-2521; ChEBI 134098

Formed in:
- L-Alanine + hydrogen acetylphosphonate => Pyruvate + [(S)-1-aminoethyl]phosphonate (rxn59829)
Consumed in:
- Acetyl-CoA + [(S)-1-aminoethyl]phosphonate => CoA + [(1S)-1-acetamidoethyl]phosphonate (rxn43248)
- H+ + Charged-LEU-tRNAs + [(S)-1-aminoethyl]phosphonate <=> LEU-tRNAs + hydrogen (1S)-1-[(2S)-2-amino-4-methylpentanamido]ethylphosphonate (rxn59677)